# serine-isocitrate lyase pathway (P106-PWY)

Organism: Pseudomonas aeruginosa PAO1
Source: PAMDB

## Reactions of these enzymes among the pathway's metabolites
1. oxaloacetate + phosphate <=> phosphoenolpyruvate + hydrogen carbonate; enzyme: Phosphoenolpyruvate carboxylase (ppc)

## Proteins
Enolase (eno, PA3635); Phosphoenolpyruvate carboxylase (ppc, PA3687); Phosphoglucomutase (pgm, PA5131); Aconitate hydratase 1 (acnA, PA1562); Isocitrate lyase (aceA, PA2634); 2-methylcitrate synthase (prpC, PA0795); Aconitate hydratase 2 (acnB, PA1787); Citrate synthase (gltA, PA1580); serine hydroxymethyltransferase (glyA1, PA5415); serine hydroxymethyltransferase (glyA2, PA2444); Serine hydroxymethyltransferase (glyA, PA4602); probable L-malate dehydrogenase; NADPH-dependent delta1-piperideine-2-carboxylate/delta1-pyrroline-2-carboxylate reductase (dpkA, PA1252); probable aconitate hydratase probable aconitase (PA0794)

## Metabolites
Hydrogen ion; ADP; ATP; Water; NADH; NAD+; phosphate; coenzyme A; acetyl-CoA; Glycine; glyoxylate; Hydrogen carbonate; hydroxypyruvate; D-glycerate; L-Serine; (S)-malate; oxaloacetate; (S)-malyl-CoA; succinate; phosphoenolpyruvate; cis-aconitate; citrate; 3-phospho-D-glycerate; D-threo-isocitrate; 2-phospho-D-glycerate